SynGO synapse annotation of Strn3
Organism: Mus musculus
Type: Gene Ontology causal activity model
Rationale: Figure 1: immunogold EM of mouse cerebellum and hippocampus showed SG2NA (STRN3) was localized to dendritic spines without any particles localized to the PSD. No presynaptic localization was observed. Figure 2: confocal imaging of immunofluorescence labeling for SG2NA, MAP2, Phalloidin and synaptotagmin in cultured hippocampal neurons showed SG2NA localized to dendrites and postsynaptic puncta. Stainings for SG2NA were apposed to presynaptic marker synaptotagmin.. Experimental description: Results, Figure 1 legend: "Electron microscopic immunogold staining of SG2NA in mouse cerebellum and hippocampus" To confirm the protein sequence used for plasmids and confirm SG2NA as an alias for gene STRN3; "This mouse SG2NAb sequence has been deposited in the GenBank data library under accession no. AF307777." --> GenBank AAG24454 --> uniprot sp|Q9ERG2|STRN3_MOUSE. antibody: "Antibodies raised against striatin family proteins have been described previously and were used at 2-4 mg/mL for immunofluorescence or 1 mg/mL for immunogold labeling (10)." PMID:10748158
Gene products: Strn3

Annotated activities:
1. activity of Strn3 [PMID 16445688]
   occurs in: postsynapse (part of hippocampal formation) [PMID 16445688]

2. activity of Strn3 [PMID 16445688]
   occurs in: postsynapse (part of cerebellum) [PMID 16445688]